Trientine tetrahydrochloride (USAN)
KEGG drug D11649
Also called: Cuprior (TN); Cuvrior (TN)

## Properties
  Formula: C6H18N4. 4HCl
  Exact mass: 290.0599
  Mol weight: 292.07

## Efficacy
  Chelating agent

## Diseases
  Wilson's disease

## Class
  Vitamin and mineral
  DG01692  Chelator

## Classification
  Anatomical Therapeutic Chemical (ATC) classification > A ALIMENTARY TRACT AND METABOLISM > A16 OTHER ALIMENTARY TRACT AND METABOLISM PRODUCTS > A16A OTHER ALIMENTARY TRACT AND METABOLISM PRODUCTS > A16AX Various alimentary tract and metabolism products > A16AX12 Trientine
  USP drug classification > Electrolytes/Minerals/Metals/Vitamins > Electrolyte/Mineral/Metal Modifiers > Trientine
  Drug groups > Vitamin and mineral > DG01692  Chelator > DG03071  Trientine
  New drug approvals in Europe [br08329.html] > European public assessment reports (EPAR) authorised medicine

## Comment
  Treatment of Wilson's disease
  ATC code: A16AX12
  Chemical structure group: DG03071
  Product (DG03071): D00736<JP/US> D11649<US>

## Cross-references
  CAS: 4961-40-4
  PubChem: 405226516
